Organism: Gillisella ampelina (strain ATCC BAA-846 / DSM 112012 / S4) (Agrobacterium vitis)

Member: Glycerol-3-phosphate acyltransferase, gene plsY (Avi_1760), UniProt B9JVI2, EC 2.3.1.275
  an acyl phosphate + sn-glycerol 3-phosphate = a 1-acyl-sn-glycero-3-phosphate + phosphate [RHEA:34075]
  Location: Cell inner membrane; Multi-pass membrane protein
  Function: Catalyzes the transfer of an acyl group from acyl-phosphate (acyl-PO(4)) to glycerol-3-phosphate (G3P) to form lysophosphatidic acid (LPA). This enzyme utilizes acyl-phosphate as fatty acyl donor, but not acyl-CoA or acyl-ACP.
  Evidence for the pathway: by sequence model

Pathway: phospholipid metabolism (lipid metabolism) in Gillisella ampelina (strain ATCC BAA-846 / DSM 112012 / S4) (Agrobacterium vitis).
